CD4 T cell signaling (SBML model, repository sybila/biodivine-boolean-models) (part 3 of 3)

Publication: PMID 25538703

Caveolin-1 (CAV1) is a vital scaffold protein heterogeneously expressed in both healthy and malignant tissue. We focus on the role of CAV1 when overexpressed in T-cell leukemia. Previously, we have shown that CAV1 is involved in cell-to-cell communication, cellular proliferation, and immune synapse formation; however, the molecular mechanisms have not been elucidated. We hypothesize that the role of CAV1 in immune synapse formation contributes to immune regulation during leukemic progression, thereby warranting studies of the role of CAV1 in CD4(+) T-cells in relation to antigen-presenting cells. To address this need, we developed a computational model of a CD4(+) immune effector T-cell to mimic cellular dynamics and molecular signaling under healthy and immunocompromised conditions (i.e., leukemic conditions). Using the Cell Collective computational modeling software, the CD4(+) T-cell model was constructed and simulated under CAV1 (+/+), CAV1 (+/-), and CAV1 (-/-) conditions to produce a hypothetical immune response. This model allowed us to predict and examine the heterogeneous effects and mechanisms of CAV1 in silico. Experimental results indicate a signature of molecules involved in cellular proliferation, cell survival, and cytoskeletal rearrangement that were highly affected by CAV1 knock out. With this comprehensive model of a CD4(+) T-cell, we then validated in vivo protein expression levels. Based on this study, we modeled a CD4(+) T-cell, manipulated gene expression in immunocompromised versus competent settings, validated these manipulations in an in vivo murine model, and corroborated acute T-cell leukemia gene expression profiles in human beings. Moreover, we can model an immunocompetent versus an immunocompromised microenvironment to better understand how signaling is regulated in patients with leukemia.

- P38 [cytosol]: level 1 if S_114 = 1 or S_121 = 1; otherwise 0
   inputs: MEK3 [cytosol] (activates), MEK6 [cytosol] (activates)
   Dlgh1 activates mapk14 upon TCR stimulation.
- Ca2+ [cytosol]: level 1 if S_93 = 1; otherwise 0
   inputs: IP3 [cytosol] (activates)
   Upon IP3 receptor binding. Ca2+ stores in the Endoplasmic Reticulum are released into the cytoplasm. [1-3]
- IL10 [cytosol]: level 1 if S_75 = 1 and (S_22 = 1 or S_89 = 1) and S_46 = 1; otherwise 0
   inputs: STAT3 [cytosol] (activates), proliferation [cytosol] (activates), NFAT [cytosol] (activates), GATA3 [cytosol] (activates)
   IL10 is activated by STAT3 or GATA3 in cooperation with NFAT and proliferation.
- Galpha12_13R [cytosol]: level 1 if S_61 = 1; otherwise 0
   inputs: alpha_13L [extracellular] (activates)
   G alpha 12/13 ligand activates the 12/13 GPCR receptor.
- NOS2A [cytosol]: level 1 if S_185 = 1; otherwise 0
   inputs: CAV1_scaffold [cytosol] (activates)
   CAV1 activates NOS2A.
- TGFB [cytosol]: level 1 if S_181 = 1 and S_46 = 1 and S_75 = 1; otherwise 0
   inputs: proliferation [cytosol] (activates), NFAT [cytosol] (activates), FOXP3 [cytosol] (activates)
   TGFB is believed to be important to block the activation of lymphocytes and phagocytes.
- PAK [cytosol]: level 1 if S_34 = 1 or S_131 = 1 or S_128 = 1; otherwise 0
   inputs: rac1 [cytosol] (activates), Nck [cytosol] (activates), Cdc42 [cytosol] (activates)
   PAK can be independently activated by rac1 and cdc42 via induced autophosphorylation or by recruitment by Nck.
- C3G [cytosol]: level 1 if S_25 = 1; otherwise 0
   inputs: Crk [cytosol] (activates)
   Crk binds to C3G and activates it.
- TCR [cytosol]: level 1 if S_140 = 1 and S_156 = 1; otherwise 0
   inputs: CD28 [cytosol] (activates), APC [extracellular] (activates)
   TCR is activated by APC if CD28 provides a costimulation signal.
- IL4R [cytosol]: level 1 if S_6 = 1 and S_51 = 1 and S_168 = 1 or S_178 = 1 and S_51 = 1 and S_168 = 1; otherwise 0
   inputs: IL4RA [cytosol] (activates), IL4_e [extracellular] (activates), IL4 [cytosol] (activates), CGC [extracellular] (activates)
   IL4R requires the common gamma chain (CGC) and IL4 Alpha subchains to be active in order to bind Interleukin 4. [1] This activation is for the intermediate interleukin 4 response [1]
- NFAT [cytosol]: level 1 if S_48 = 1 and S_64 = 1 and not (S_137 = 1) or S_156 = 1 and S_73 = 1 or S_73 = 1 and S_156 = 1; otherwise 0
   inputs: CD28 [cytosol] (activates), Calcineurin [cytosol] (activates), TCR [cytosol] (activates), P38 [cytosol] (activates), GSK-3b [cytosol] (inhibits)
   Calcineurin cooperates with P38 to activate NFAT. CD28 and TCR, once engaged, signal to activate NFAT. GSK3-b inhibits NFAT activity. [1-6]
- Sos [cytosol]: level 1 if S_98 = 1; otherwise 0
   inputs: Grb2 [cytosol] (activates)
   SOS is localized to the membrane by Grb2.
- adenyl_cyclase [cytosol]: level 1 if S_129 = 1; otherwise 0
   inputs: Galpha_iR [cytosol] (inhibits), GalphaS_R [cytosol] (activates)
   Adenyl cyclase is activated by GalphaS_r and inhibited by GalphaI_r
- TGFBR [cytosol]: level 1 if S_94 = 1 or S_69 = 1; otherwise 0
   inputs: TGFB_e [extracellular] (activates), TGFB [cytosol] (activates)
   Transforming growth factor beta binds with the receptor to activate the TGFB signal transduction pathway.
- MKK7 [cytosol]: level 1 if S_149 = 1; otherwise 0
   inputs: TAK1 [cytosol] (activates)
   MKK7 activates TAK1 via phosphorylation.
- IL2 [cytosol]: level 1 if S_95 = 1 and not (S_125 = 1 and S_23 = 1 or S_115 = 1 and S_95 = 1) or S_75 = 1 and not (S_181 = 1) and not (S_125 = 1 and S_23 = 1 or S_115 = 1 and S_95 = 1); otherwise 0
   inputs: STAT6 [cytosol] (activates), STAT5 [cytosol] (inhibits), NFKB [cytosol] (activates), TBET [cytosol] (inhibits), NFAT [cytosol] (activates), FOXP3 [cytosol] (inhibits)
   IL2 requires STAT5 and STAT6 to be produced. It also requires that FOXP3 and TBET are in active. [1-6]
- ICOS [cytosol]: level 1 if S_140 = 1; otherwise 0
   inputs: APC [extracellular] (activates)
   ICOS is a co-stimulator on T helper cells that interacts with Antigen presenting cells. [1-3]
- RUNX3 [cytosol]: level 1 if S_115 = 1 and not (S_89 = 1); otherwise 0
   inputs: TBET [cytosol] (activates), GATA3 [cytosol] (inhibits)
   GATA3 inhibits RUNX3, and TBET activates RUNX3 [1-5]
- GADD45G [cytosol]: level 1 if S_57 = 1 or S_63 = 1; otherwise 0
   inputs: IL12_e [extracellular] (activates), CD3 [cytosol] (activates)
   CD3 can activate GADD45G through an unclear mechanism. IL12 has an influence of expression on GADD45G. [1-4]
- IL22R [cytosol]: level 1 if S_154 = 1; otherwise 0
   inputs: IL22_e [extracellular] (activates)
   IL22_e binds to IL22R [1-3]
- PIP3_345 [cytosol]: level 1 if S_110 = 1; otherwise 0
   inputs: PI3K [cytosol] (activates)
   PIP3_345 is a product generated by PI3K.
- PKA [cytosol]: level 1 if S_28 = 1; otherwise 0
   inputs: cAMP [cytosol] (activates)
   cAMP activates the phosphorylase activity of PKA
- GATA3 [cytosol]: level 1 if S_23 = 1 and not (S_115 = 1) or S_173 = 1; otherwise 0
   inputs: STAT6 [cytosol] (activates), Dec2 [cytosol] (activates), TBET [cytosol] (inhibits)
   GATA3 is the transcription factor most associated with a Th2 lineage. It is activated by STAT6, self maintained through Dec2 activation and inhibited by Tbet. [1-7]
- IL23 [cytosol]: level 1 if S_75 = 1 and S_22 = 1 and S_46 = 1; otherwise 0
   inputs: STAT3 [cytosol] (activates), proliferation [cytosol] (activates), NFAT [cytosol] (activates)
   IL23 is activated by STAT3, but needs NFAT and proliferation. [1-3]
- IL27R [cytosol]: level 1 if S_72 = 1 and S_127 = 1 and S_141 = 1; otherwise 0
   inputs: IL27RA [extracellular] (activates), IL27_e [extracellular] (activates), GP130 [extracellular] (activates)
   IL27R requires the subchain of GP130 and IL27RA along with binding of interleukin 27. [1-3]
- IL21R [cytosol]: level 1 if S_130 = 1 and S_168 = 1 and S_72 = 1 or S_56 = 1 and S_168 = 1 and S_72 = 1; otherwise 0
   inputs: IL21 [cytosol] (activates), IL21_e [extracellular] (activates), CGC [extracellular] (activates), GP130 [extracellular] (activates)
   IL21 binds to IL21R and requires CGC and GP130 for interleukin 21 signaling. [1-4]
- IP3 [cytosol]: level 1 if S_112 = 1; otherwise 0
   inputs: PLCg [cytosol] (activates)
   PLCg is responsible for the production of the second messenger IP3[1-3]
- NFKB [cytosol]: level 1 if not (S_119 = 1 or S_181 = 1) or not (S_119 = 1 or S_181 = 1); otherwise 0
   inputs: IKB [cytosol] (inhibits), FOXP3 [cytosol] (inhibits)
   NFKB is active until inactivated in this model. FOXP3 and IKB can inactivate NFKB [1-4]
- DAG [cytosol]: level 1 if S_38 = 1 or S_112 = 1; otherwise 0
   inputs: PLCb [cytosol] (activates), PLCg [cytosol] (activates)
   DAG is a product of PLCg via enzymatic conversion
- IFNGR [cytosol]: level 1 if S_133 = 1 and S_54 = 1 and S_118 = 1 or S_136 = 1 and S_54 = 1 and S_118 = 1; otherwise 0
   inputs: IFNG_e [extracellular] (activates), IFNG [cytosol] (activates), IFNGR1 [extracellular] (activates), IFNGR2 [extracellular] (activates)
   IFNGR requires both sub units, IFNGR1 and IFNGR2 to be activated as well as receiving a response from IFNG or IFNG_e [1-3].
- Grb2 [cytosol]: level 1 if S_107 = 1 or S_60 = 1; otherwise 0
   inputs: Shc1 [cytosol] (activates), LAT [cytosol] (activates)
- CD26 [cytosol]: level 1 if S_185 = 1; otherwise 0
   inputs: CAV1_scaffold [cytosol] (activates)
   CD26 binds CAV1 and phosphorylates it.
- IL23R [cytosol]: level 1 if S_32 = 1 and S_22 = 1 and S_33 = 1 and S_151 = 1 and S_72 = 1 or S_90 = 1 and S_22 = 1 and S_33 = 1 and S_151 = 1 and S_72 = 1; otherwise 0
   inputs: STAT3 [cytosol] (activates), IL23_e [extracellular] (activates), RORGT [cytosol] (activates), IL23 [cytosol] (activates), IL12RB1 [cytosol] (activates), GP130 [extracellular] (activates)
   GP130 and IL12RB1 come together to help bind IL23. [1-3] RORGT and STAT3 are thought to be needed for the sub units. [1,2]
- ZAP-70 [cytosol]: level 1 if S_55 = 1 and S_63 = 1; otherwise 0
   inputs: ITAMS [cytosol] (activates), CD3 [cytosol] (activates)
   ZAP-70 binds to the CD3 domain and is phosphorylated by ITAMS.
- IL2R [cytosol]: level 1 if S_81 = 1 and S_180 = 1 and S_168 = 1 and not (S_8 = 1) or S_135 = 1 and S_180 = 1 and S_168 = 1 and not (S_8 = 1); otherwise 0
   inputs: IL2RA [cytosol] (inhibits), IL2 [cytosol] (activates), IL2RB [extracellular] (activates), IL2_e [extracellular] (activates), CGC [extracellular] (activates)
   The IL2R requires CGC and IL2RB sub chains for normal affinity responses. [1] The addition of IL2RA activation creates a high affinity response of the receptor. [1]
- STAT1 [cytosol]: level 1 if S_97 = 1 and not (S_14 = 1) or S_91 = 1 and not (S_14 = 1) or S_164 = 1 and not (S_14 = 1); otherwise 0
   inputs: IL27R [cytosol] (activates), IFNBR [cytosol] (activates), IFNGR [cytosol] (activates), SOCS1 [cytosol] (inhibits)
   STAT1 is activated by IFNBR, IFNGR, and IL27R and suppressed by SOCS1 [1-8]
- IRF4 [cytosol]: level 1 if S_89 = 1; otherwise 0
   inputs: GATA3 [cytosol] (activates)
   GATA3 activates IRF4.
- SHP2 [cytosol]: level 1 if S_124 = 1 or S_180 = 1; otherwise 0
   inputs: IL2RB [extracellular] (activates), GAB2 [cytosol] (activates)
   GAB2 and IL2RB independently activate SHP-2.
- Shc1 [cytosol]: level 1 if S_31 = 1 or S_180 = 1 and S_102 = 1; otherwise 0
   inputs: FYN [cytosol] (activates), IL2RB [extracellular] (activates), IL2R [cytosol] (activates)
   Shc1 is phosphorylated and activated by FYN.
- IL10R [cytosol]: level 1 if S_66 = 1 and S_183 = 1 and S_85 = 1 or S_109 = 1 and S_183 = 1 and S_85 = 1; otherwise 0
   inputs: IL10RA [extracellular] (activates), IL10 [cytosol] (activates), IL10_e [extracellular] (activates), IL10RB [extracellular] (activates)
   The IL10 receptor requires subchains IL10 receptor alpha and IL10 receptor beta in order to bind Interleukin 10. [1]
- PI3K [cytosol]: level 1 if S_41 = 1 or S_105 = 1 or S_16 = 1 or S_102 = 1 or S_156 = 1 and S_82 = 1 or S_124 = 1; otherwise 0
   inputs: CD28 [cytosol] (activates), SHP2 [cytosol] (activates), ICOS [cytosol] (activates), FAK_576_577 [cytosol] (activates), IL2R [cytosol] (activates), GAB2 [cytosol] (activates), Ras [cytosol] (activates)
   FAK, GAB2, IL2R, and SHP2 independently activate PI3K. CD28 and ICOS activates PI3K when both are active.
- Vav [cytosol]: level 1 if S_176 = 1; otherwise 0
   inputs: SLP-76 [cytosol] (activates)
   SLP-76 activates Vav via Tyrosine phosphorylation.
- PLCg [cytosol]: level 1 if S_170 = 1 or S_101 = 1 or S_60 = 1; otherwise 0
   inputs: LAT [cytosol] (activates), ITK [cytosol] (activates), ZAP-70 [cytosol] (activates)
   ITK, LAT, and ZAP-70 independently activate PLCg.
- JAK1 [cytosol]: level 1 if S_86 = 1 and not (S_59 = 1) or S_1 = 1 and not (S_59 = 1) or S_26 = 1 and not (S_59 = 1) or S_102 = 1 and not (S_59 = 1); otherwise 0
   inputs: IL9R [cytosol] (activates), SOCS3 [cytosol] (inhibits), IL22R [cytosol] (activates), IL2R [cytosol] (activates), JAK3 [cytosol] (activates)
   IL22R,IL2R,IL9R, and JAK3 activate JAK1. [1,2,3,6,7]. SOCS3 inhibits JAK1.[3-5]
- MEK6 [cytosol]: level 1 if S_120 = 1; otherwise 0
   inputs: MEKK4 [cytosol] (activates)
   MEKK4 activates MEK6 via phosphorylation.
- TBET [cytosol]: level 1 if S_115 = 1 and not (S_89 = 1) or S_103 = 1 and not (S_89 = 1); otherwise 0
   inputs: TBET [cytosol] (activates), STAT1 [cytosol] (activates), GATA3 [cytosol] (inhibits)
   TBET is also known as T-box 21. It is the transcription factor responsible for CD4+ T helper 1 differentiation.[1][2][3] TBET is activated by STAT1 [3] [4], is self maintained [2] [3] [4], and inhibited by GATA3 [2] [3] [4].
- ERK [cytosol]: level 1 if S_43 = 1; otherwise 0
   inputs: MEK1_2 [cytosol] (activates)
   Activated Mek1/2 phosphorylates and activates Erk. [1-4]
- JAK2 [cytosol]: level 1 if S_151 = 1 and S_11 = 1; otherwise 0
   inputs: SOCS3 [cytosol] (inhibits), IL12RB2 [cytosol] (activates), IL12RB1 [cytosol] (activates)
   IL12RB1 and IL12RB2 come together to bind JAK2. [1-3] SOCS3 inhibits JAK2 by binding the STAT4 docking site of JAK2[5-7]
- IKB [cytosol]: level 1 if not (S_177 = 1) or not (S_177 = 1); otherwise 0
   inputs: IKKcomplex [cytosol] (inhibits)
   IKK complex degrades IKB which allows NFKB to translocate to the nucleus. [1-3]
- MEKK4 [cytosol]: level 1 if S_152 = 1 and S_84 = 1; otherwise 0
   inputs: GADD45G [cytosol] (activates), GADD45B [cytosol] (activates)
   Activation of MEKK4 by GADD45B is dependent on GADD45G.
- MEK3 [cytosol]: level 1 if S_120 = 1; otherwise 0
   inputs: MEKK4 [cytosol] (activates)
   MEK3 is activated by MEKK4 via phosphorylation.
- Bcl10_Carma1_MALTI [cytosol]: level 1 if S_24 = 1 and S_153 = 1; otherwise 0
   inputs: BCL10_Malt1 [cytosol] (activates), CARMA1 [cytosol] (activates)
   Carma 1 and BCL10_Malt1 associate together to form lipid rafts and help link IKK to IKBa. [1-3]
- RhoA [cytosol]: level 1 if S_29 = 1 or S_185 = 1; otherwise 0
   inputs: CAV1_scaffold [cytosol] (activates), RhoGEF [cytosol] (activates)
   RhoGEF and CAV1 independently activated RhoA.
- GAB2 [cytosol]: level 1 if S_107 = 1 and S_98 = 1; otherwise 0
   inputs: Shc1 [cytosol] (activates), Grb2 [cytosol] (activates)
   Grb2 activates GAB2 through binding and SHC1 activates through SHP2. [1-3]
- STAT5 [cytosol]: level 1 if S_74 = 1 or S_169 = 1 or S_186 = 1 or S_102 = 1 or S_132 = 1 or S_113 = 1; otherwise 0
   inputs: SYK [cytosol] (activates), Lck [cytosol] (activates), IL15R [cytosol] (activates), IL2R [cytosol] (activates), JAK1 [cytosol] (activates), IL4R [cytosol] (activates)
   IL15R, IL2R, IL4R, JAK1, LCK, and SYK all activate STAT5[1-5]
- rac1 [cytosol]: level 1 if S_25 = 1 and S_188 = 1 or S_171 = 1 or S_68 = 1 or S_111 = 1; otherwise 0
   inputs: Vav [cytosol] (activates), Paxillin [cytosol] (activates), Crk [cytosol] (activates), NOS2A [cytosol] (activates), was [cytosol] (activates)
   Crk translocates rac1 by a paxillin-Crk complex. NOS2A, Vav, and was independently activate rac1.
- GalphaS_R [cytosol]: level 1 if S_12 = 1; otherwise 0
   inputs: GalphaS_L [extracellular] (activates)
- Nck [cytosol]: level 1 if S_176 = 1; otherwise 0
   inputs: SLP-76 [cytosol] (activates)
   TCR signaling through Lck and ZAP-70 leads to the phosphorylation of SLP-76 at tyrosines 112, 128, and 145, creating binding sites for Nck [1].
- Lck [cytosol]: level 1 if S_167 = 1 or S_1 = 1 and S_180 = 1 or S_156 = 1; otherwise 0
   inputs: CD28 [cytosol] (activates), IL2RB [extracellular] (activates), CD4 [cytosol] (activates), JAK3 [cytosol] (activates)
   Upon peptide binding, Lck associates with cytoplasmic domains of co-receptors (CD4 & CD28) that associate with TCR, becoming active. JAK3 phosphorylates Lck if Lck is bound to the activated IL2RB receptor.
- IFNG [cytosol]: level 1 if S_2 = 1 and S_27 = 1 and not (S_181 = 1 or S_22 = 1) or S_83 = 1 and S_46 = 1 and S_115 = 1 and S_75 = 1 and not (S_181 = 1 or S_22 = 1) or S_184 = 1 and not (S_181 = 1 or S_22 = 1) or S_27 = 1 and S_46 = 1 and S_75 = 1 and not (S_181 = 1 or S_22 = 1) or S_5 = 1 and not (S_181 = 1 or S_22 = 1); otherwise 0
   inputs: ATF2 [cytosol] (activates), STAT3 [cytosol] (inhibits), proliferation [cytosol] (activates), RUNX3 [cytosol] (activates), AP1 [cytosol] (activates), TBET [cytosol] (activates), NFAT [cytosol] (activates), FOXP3 [cytosol] (inhibits), HLX [cytosol] (activates), STAT4 [cytosol] (activates)
- BRAF [cytosol]: level 1 if S_187 = 1; otherwise 0
   inputs: Rap1 [cytosol] (activates)
   RAP1 activates BRAF through binding. [1-3]
- GSK-3b [cytosol]: level 1 if not (S_150 = 1) or not (S_150 = 1); otherwise 0
   inputs: AKT [cytosol] (inhibits)
   AKT inhibits GSK3-B by phosphorylation. [1-5]
- Cofilin [cytosol]: level 1 if not (S_50 = 1) or not (S_50 = 1); otherwise 0
   inputs: LIMK [cytosol] (inhibits)
   Cofilin is phosphorylated to it's inactive form by LIMK,
- Profilin [cytosol]: level 1 if S_44 = 1; otherwise 0
   inputs: RIAM [cytosol] (activates)
   RIAM activates profilin by binding.
- Src [cytosol]: level 1 if S_158 = 1 or S_4 = 1; otherwise 0
   inputs: Bintegrin [cytosol] (activates), FAK_Tyr397 [cytosol] (activates)
   Src is independently activated by Integrins and FAK Y397.
- PDK1 [cytosol]: level 1 if S_87 = 1; otherwise 0
   inputs: PIP3_345 [cytosol] (activates)
   PDK1 is activated by PIP3_345 by recruitment.
- NIK [cytosol]: level 1 if S_20 = 1; otherwise 0
   inputs: TRAF6 [cytosol] (activates)
   TRAF6 associates with NIK to activated the Nf-Kb cascade.
- Cas [cytosol]: level 1 if S_16 = 1 and S_4 = 1; otherwise 0
   inputs: Bintegrin [cytosol] (activates), FAK_576_577 [cytosol] (activates)
   Cas is (dependently) phosphorylated by FAK upon integrin clustering.
- TAK1 [cytosol]: level 1 if S_20 = 1; otherwise 0
   inputs: TRAF6 [cytosol] (activates)
   TRAF6 activates TAK1 by ubiquination
- AKT [cytosol]: level 1 if S_146 = 1; otherwise 0
   inputs: PDK1 [cytosol] (activates)
   PDK1 phosphorylates AKT.[1-4]
- IL12RB1 [cytosol]: level 1 if S_18 = 1 or S_57 = 1; otherwise 0
   inputs: IRF1 [cytosol] (activates), IL12_e [extracellular] (activates)
   IL12RB1 binds to IL12_e and is put into a higher level by IRF1 for Interleukin 12 signaling. [1-6]
- GADD45B [cytosol]: level 1 if S_57 = 1 and S_73 = 1; otherwise 0
   inputs: IL12_e [extracellular] (activates), TCR [cytosol] (activates)
   IL12_e has an influence on the expression of GADD45B and TCR can activate it through CD3. [1-4]
- CARMA1 [cytosol]: level 1 if S_159 = 1 or S_99 = 1; otherwise 0
   inputs: CD26 [cytosol] (activates), PKC [cytosol] (activates)
   Carma1 binds with the dimeric tale of CD26 in the cytosol and is activated by phosphorylation from PKC. [1-3]
- CD28 [cytosol]: level 1 if S_42 = 1 or S_140 = 1; otherwise 0
   inputs: B7 [extracellular] (activates), APC [extracellular] (activates)
   CD28 provides co-stimulatory signals to the TCR which is required for activation of T helper cells. [1]
- ERM [cytosol]: level 1 if S_27 = 1; otherwise 0
   inputs: STAT4 [cytosol] (activates)
   STAT4 induces transcription of the ERM gene. [1,2]
- FAK_Tyr397 [cytosol]: level 1 if S_4 = 1; otherwise 0
   inputs: Bintegrin [cytosol] (activates)
   Autophosphorylation of FAK occurs at Tyrosine residue 397 upon integrin stimulation
- PKC [cytosol]: level 1 if S_96 = 1; otherwise 0
   inputs: DAG [cytosol] (activates)
   DAG binds to PKC to activate it.
- IL17 [cytosol]: level 1 if S_75 = 1 and S_22 = 1 and S_46 = 1 and S_95 = 1 and S_33 = 1 and not (S_23 = 1 and S_181 = 1 or S_125 = 1 and S_181 = 1 or S_103 = 1 and S_181 = 1); otherwise 0
   inputs: STAT6 [cytosol] (inhibits), STAT5 [cytosol] (inhibits), STAT3 [cytosol] (activates), proliferation [cytosol] (activates), NFKB [cytosol] (activates), STAT1 [cytosol] (inhibits), RORGT [cytosol] (activates), NFAT [cytosol] (activates), FOXP3 [cytosol] (activates)
   STAT3, RORGT, NFAT, NFKB and proliferation all cooperate to produce IL17. [1-5] STAT1, STAT5, STAT6, can bind its promoter and inhibit IL17. [1,2]
- IRAK1 [cytosol]: level 1 if S_58 = 1; otherwise 0
   inputs: IL18R1 [cytosol] (activates)
   IL-18R1 physically interacts with IRAK1 and increases its activity
- MEK4 [cytosol]: level 1 if S_120 = 1; otherwise 0
   inputs: MEKK4 [cytosol] (activates)
   MEKK4 activates MEK4 via phosphorylation.
- IFNBR [cytosol]: level 1 if S_47 = 1; otherwise 0
   inputs: IFNB_e [extracellular] (activates)
   IFNBR is activated in the presence of IFNB[1-3]
- STAT5_HIGH [cytosol]: level 1 if S_13 = 1 or S_53 = 1; otherwise 0
   inputs: IL2R_HIGH [cytosol] (activates), IL4R_HIGH [cytosol] (activates)
   This node represents a higher activity level of STAT5 needed for proliferation. IL2R_HIGH and IL4R_HIGH activate STAT5_HIGH to promote proliferation. [1-3]
- Galpha_Q [cytosol]: level 1 if S_106 = 1; otherwise 0
   inputs: Galpha_QL [extracellular] (activates)
- CD4 [cytosol]: level 1 if S_73 = 1 and S_3 = 1 and S_63 = 1; otherwise 0
   inputs: MHC_II [extracellular] (activates), TCR [cytosol] (activates), CD3 [cytosol] (activates)
- SYK [cytosol]: level 1 if S_102 = 1; otherwise 0
   inputs: IL2R [cytosol] (activates)
   SYK is activated by associating with the IL2 receptor chain.
- ITK [cytosol]: level 1 if S_176 = 1; otherwise 0
   inputs: SLP-76 [cytosol] (activates)
   SLP-76 recruits Itk
- was [cytosol]: level 1 if S_145 = 1; otherwise 0
   inputs: Src [cytosol] (activates)
   Src activates was via binding.
- JNK [cytosol]: level 1 if S_128 = 1 and S_25 = 1 or S_163 = 1 or S_80 = 1; otherwise 0
   inputs: MKK7 [cytosol] (activates), rac1 [cytosol] (activates), MEK4 [cytosol] (activates), Crk [cytosol] (activates)
   Rac1 activates JNK dependent on Crk. MEK4 and MKK7 activate JNK independently.
- Dec2 [cytosol]: level 1 if S_89 = 1; otherwise 0
   inputs: GATA3 [cytosol] (activates)
   Gata3 induces the transcription factor Bhlhe41 that encodes for Dec2. [1-3]
- IL6R [cytosol]: level 1 if S_72 = 1 and S_78 = 1 and S_139 = 1; otherwise 0
   inputs: IL6_e [extracellular] (activates), IL6RA [extracellular] (activates), GP130 [extracellular] (activates)
   IL6R requires subchains IL6RA and GP130 to bind IL6 [1].
- IL4RA_HIGH [cytosol]: level 1 if S_165 = 1; otherwise 0
   inputs: STAT5_HIGH [cytosol] (activates)
   A higher level of activity from STAT5 is needed to sufficiently activate IL4RA_high. [1,2]
- SLP-76 [cytosol]: level 1 if S_179 = 1 or S_101 = 1; otherwise 0
   inputs: Gads [cytosol] (activates), ZAP-70 [cytosol] (activates)
   SLP-76 is activated by Gads (via binding) or by ZAP-70 (via phosphorylation).
- IKKcomplex [cytosol]: level 1 if S_122 = 1 or S_73 = 1 or S_147 = 1; otherwise 0
   inputs: Bcl10_Carma1_MALTI [cytosol] (activates), NIK [cytosol] (activates), TCR [cytosol] (activates)
   The BCL10,Carma1,Malt1 complex links IKK to IKBa and NIK phosphorylates the IKK complex. [1-6]
- Gads [cytosol]: level 1 if S_60 = 1; otherwise 0
   inputs: LAT [cytosol] (activates)
   Gads it activated upon association with LAT
- FOXP3 [cytosol]: level 1 if S_75 = 1 and S_125 = 1 and S_181 = 1 or S_62 = 1 and S_125 = 1 and S_75 = 1 and not (S_22 = 1 and S_33 = 1 or S_103 = 1); otherwise 0
   inputs: STAT3 [cytosol] (inhibits), SMAD3 [cytosol] (activates), STAT5 [cytosol] (activates), RORGT [cytosol] (activates), STAT1 [cytosol] (inhibits), NFAT [cytosol] (activates), FOXP3 [cytosol] (activates)
   FOXP3 is activated by NFAT,STAT5,SMAD3,FOXP3 and inhibited by STAT1, STAT3, and RORGT. [1-9]
- GFI1 [cytosol]: level 1 if S_23 = 1 or S_73 = 1; otherwise 0
   inputs: STAT6 [cytosol] (activates), TCR [cytosol] (activates)
   STAT6 and TCR can activate GFI1. [1-4]
- ATF2 [cytosol]: level 1 if S_64 = 1; otherwise 0
   inputs: P38 [cytosol] (activates)
   ATF2 is phosphorylated and activated by P38 (Mapk14). [1-3]
- CAV1_scaffold [cytosol]: level 1 if S_145 = 1 or S_155 = 1 or S_4 = 1; otherwise 0
   inputs: CAV1_ACTIVATOR [extracellular] (activates), Src [cytosol] (activates), Bintegrin [cytosol] (activates)
   CAV1 is independently activated by integrins. Src independently activates CAV1 via phosphorylation.
- IL15R [cytosol]: level 1 if S_168 = 1 and S_180 = 1 and S_19 = 1 and S_126 = 1; otherwise 0
   inputs: IL2RB [extracellular] (activates), IL15_e [extracellular] (activates), IL15RA [extracellular] (activates), CGC [extracellular] (activates)
   IL15R requires the subchains IL15RA, CGC and IL2RB to bind to interleukin 15. [1-3]
- Rap1 [cytosol]: level 1 if S_17 = 1 or S_71 = 1 and S_25 = 1 or S_88 = 1; otherwise 0
   inputs: EPAC [cytosol] (activates), Crk [cytosol] (activates), PKA [cytosol] (activates), C3G [cytosol] (activates)
   PKA independently activates Rap1. EPAC, a guanine-nucleotide exchange factor, independently activates Rap1. GEFs activate Rap1 when Crk is active.
- Paxillin [cytosol]: level 1 if S_16 = 1; otherwise 0
   inputs: FAK_576_577 [cytosol] (activates)
   FAK activates paxillin via phosphorylation.